EC 3.1.1.85: pimelyl-[acyl-carrier protein] methyl ester esterase (BRENDA)
MetaCyc pathways: 8-amino-7-oxononanoate biosynthesis I

Protein in Escherichia coli: bioH (P13001) [Sanishvili 2003]; studied in [Lin 2010, Tomczyk 2002]
Substrates and products in Escherichia coli: 4-nitrophenyl acetate + H2O -> ? (highest carboxylesterase activity) [Sanishvili 2003]; 4-nitrophenyl butyrate + H2O -> ? [Sanishvili 2003]; 4-nitrophenyl caprate + H2O -> ? [Sanishvili 2003]; 4-nitrophenyl caproate + H2O -> ? [Sanishvili 2003]; 4-nitrophenyl laurate + H2O -> ? [Sanishvili 2003]; 4-nitrophenyl palmitate + H2O -> ? [Sanishvili 2003]; 4-nitrophenyl propionate + H2O -> ? [Sanishvili 2003]; 4-nitrophenyl stearate + H2O -> ? (very low carboxylesterase activity) [Sanishvili 2003]; purified BioH shows low enzymatic activities for thioesterase (using palmitoyl-CoA as a substrate), lipase (using olive oil as a substrate), and aminopeptidase (using leucine-4-anilide as a substrate) and shows no detectable enzymatic activity for phosphatase (using 4-nitrophenyl phosphate as a substrate), trypsin-like endopeptidase (using benzoyl-arginine-4-nitroanilide as a substrate), or bromoperoxidase (phenol red and monochlorodimedone as potential substrates) [Sanishvili 2003]; pimelyl-[acyl-carrier protein] methyl ester + H2O -> pimelyl-[acyl-carrier protein] + methanol [Sanishvili 2003]; adipyl-[acyl-carrier protein] methyl ester + H2O -> adipyl-[acyl-carrier nprotein] + methanol [Lin 2010]; azelayl-[acyl-carrier protein] methyl ester + H2O -> azelayl-[acyl-carrier protein] + methanol [Lin 2010]; BioH fails to cleave malonyl-[acyl-carrier protein] methyl ester and succinyl-[acyl-carrier protein] methyl ester [Lin 2010]; pimeloyl-[acyl-carrier protein] butyl ester + H2O -> pimeloyl-[acyl-carrier protein] + butanol [Lin 2010]; pimeloyl-[acyl-carrier protein] ethyl ester + H2O -> pimeloyl-[acyl-carrier protein] + ethanol [Lin 2010]; pimeloyl-[acyl-carrier protein] methyl ester + H2O -> pimeloyl-[acyl-carrier protein] + methanol [Lin 2010]; pimeloyl-[acyl-carrier protein] propyl ester + H2O -> pimeloyl-[acyl-carrier protein] + propanol [Lin 2010]; suberyl-[acyl-carrier protein] methyl ester + H2O -> suberyl-[acyl-carrier protein] + methanol [Lin 2010]
Inhibitors (-) in Escherichia coli: phenylmethylsulfonyl fluoride (10.5% residual activity after 10 min of incubation with 2 mM) [Sanishvili 2003]
KM in Escherichia coli: 0.25 mM for 4-nitrophenyl caproate (in 50 mM HEPES-K (pH 7.5) buffer, at 37°C) [Sanishvili 2003]; 0.29 mM for 4-nitrophenyl acetate (in 50 mM HEPES-K (pH 7.5) buffer, at 37°C) [Sanishvili 2003]; 0.33 mM for 4-nitrophenyl butyrate (in 50 mM HEPES-K (pH 7.5) buffer, at 37°C) [Sanishvili 2003]; 0.35 mM for 4-nitrophenyl propionate (in 50 mM HEPES-K (pH 7.5) buffer, at 37°C) [Sanishvili 2003]; 0.6 mM for 4-nitrophenyl laurate (in 50 mM HEPES-K (pH 7.5) buffer, at 37°C) [Sanishvili 2003]
kcat in Escherichia coli: 1.5 s-1 for 4-nitrophenyl laurate (in 50 mM HEPES-K (pH 7.5) buffer, at 37°C) [Sanishvili 2003]; 4 s-1 for 4-nitrophenyl caproate (in 50 mM HEPES-K (pH 7.5) buffer, at 37°C) [Sanishvili 2003]; 6.1 s-1 for 4-nitrophenyl butyrate (in 50 mM HEPES-K (pH 7.5) buffer, at 37°C) [Sanishvili 2003]; 13.1 s-1 for 4-nitrophenyl propionate (in 50 mM HEPES-K (pH 7.5) buffer, at 37°C) [Sanishvili 2003]; 18.5 s-1 for 4-nitrophenyl acetate (in 50 mM HEPES-K (pH 7.5) buffer, at 37°C) [Sanishvili 2003]
kcat/KM in Escherichia coli: 2.5 mM-1 s-1 for 4-nitrophenyl laurate (in 50 mM HEPES-K (pH 7.5) buffer, at 37°C) [Sanishvili 2003]; 16 mM-1 s-1 for 4-nitrophenyl caproate (in 50 mM HEPES-K (pH 7.5) buffer, at 37°C) [Sanishvili 2003]; 18.5 mM-1 s-1 for 4-nitrophenyl butyrate (in 50 mM HEPES-K (pH 7.5) buffer, at 37°C) [Sanishvili 2003]; 37.4 mM-1 s-1 for 4-nitrophenyl propionate (in 50 mM HEPES-K (pH 7.5) buffer, at 37°C) [Sanishvili 2003]; 63.8 mM-1 s-1 for 4-nitrophenyl acetate (in 50 mM HEPES-K (pH 7.5) buffer, at 37°C) [Sanishvili 2003]
Function in Escherichia coli: metabolism (BioH is involved in biotin biosynthesis) [Sanishvili 2003]; metabolism (the bioH gene product is required for the synthesis of pimeloyl-CoA) [Tomczyk 2002]
Variants in Escherichia coli: S82A (inactive) [Lin 2010]; S53A (the mutant is insoluble) [Tomczyk 2002]; S82A (the mutation does not prevent coenzyme A binding) [Tomczyk 2002]
Molecular weight in Escherichia coli: 28000 Da (SDS-PAGE) [Tomczyk 2002]; 28510 Da (calculated from amino acid sequence) [Tomczyk 2002]
pH optimum in Escherichia coli: 8-8.5 [Sanishvili 2003]
Crystal structure in Escherichia coli: hanging drop vapor diffusion method, using 1.2 M sodium citrate trihydrate and 0.1 M Tris-HCl (pH 8.0), at 21°C [Sanishvili 2003]
Cloning in Escherichia coli: expressed in the Escherichia coli auxotroph strain B834 (DE3) [Sanishvili 2003]; expressed in Escherichia coli Hms174(DE3) cells [Tomczyk 2002]
Purification in Escherichia coli: Ni-NTA column chromatography [Sanishvili 2003]; Q-Sepharose column chromatography and gel filtration [Tomczyk 2002]
Names used in Escherichia coli: BioH [Sanishvili 2003, Lin 2010, Tomczyk 2002]

Protein in Escherichia coli K-12: studied in [Gu 2015a, Gu 2015b]; bioH (P13001) [Cao 2017]
Natural substrates and products in Escherichia coli K-12: pimeloyl-[acyl-carrier protein] methyl ester + H2O -> pimeloyl-[acyl-carrier protein] + methanol (involved in biotin biosynthesis) [Cao 2017]
Substrates and products in Escherichia coli K-12: methyl o-chloromandelate + H2o -> ? (the pi-pi stacking interaction between the residue W20 and the substrate is crucial in the determination of enzymatic catalytic performance) [Gu 2015b]; adipyl-[acyl-carrier protein] methyl ester + H2O -> adipyl-[acyl-carrier protein] + methanol [Cao 2017]; azelayl-[acyl-carrier protein] methyl ester + H2O -> azelayl-[acyl-carrier protein] + methanol [Cao 2017]; no activity with succinyl-[acyl-carrier protein] methyl ester [Cao 2017]; pimeloyl-[acyl-carrier protein] methyl ester + H2O -> pimeloyl-[acyl-carrier protein] + methanol [Cao 2017]; suberyl-[acyl-carrier protein] methyl ester + H2O -> suberyl-[acyl-carrier protein] + methanol [Cao 2017]
Function in Escherichia coli K-12: metabolism (involved in biotin biosynthesis, in Escherichia coli the bioh gene is not located within a biotin synthetic operon and its transcription is not coregulated with the other biotin synthesis genes. Operon-encoded bioH in Pseudomonas aeruginosa is transcribed at higher levels than the freestanding bioH in Escherichia coli) [Cao 2017]
Variants in Escherichia coli K-12: L123V/L181A/L207F (the S-enantioselectivity of esterase BioH is improved from 3.3 (wild type) to 73.4 (L123V/L181A/L207F)) [Gu 2015a]; W20A (mutation leads to complete loss of activity) [Gu 2015b]; W20F (mutation has little effect on the activity and enantioselectivity) [Gu 2015b]; W20V (mutation leads to complete loss of activity) [Gu 2015b]
pH optimum in Escherichia coli K-12: 7.5 (assay at) [Gu 2015b]; 7 (assay at) [Cao 2017]
Temperature optimum in Escherichia coli K-12: 30 °C (assay at) [Gu 2015b]; 37 °C (assay at) [Cao 2017]
Cloning in Escherichia coli K-12: expression in Escherichia coli [Cao 2017]
Purification in Escherichia coli K-12: N-terminal hexahistidine-tagged enzyme [Cao 2017]
Names used in Escherichia coli K-12: BioH [Gu 2015a, Gu 2015b, Cao 2017]

Protein in Pseudomonas aeruginosa PAO1: studied in [Cao 2017]
Natural substrates and products in Pseudomonas aeruginosa PAO1: pimeloyl-[acyl-carrier protein] methyl ester + H2O -> pimeloyl-[acyl-carrier protein] + methanol (involved in biotin biosynthesis) [Cao 2017]
Substrates and products in Pseudomonas aeruginosa PAO1: adipyl-[acyl-carrier protein] methyl ester + H2O -> adipyl-[acyl-carrier protein] + methanol [Cao 2017]; azelayl-[acyl-carrier protein] methyl ester + H2O -> azelayl-[acyl-carrier protein] + methanol [Cao 2017]; no activity with succinyl-[acyl-carrier protein] methyl ester [Cao 2017]; pimeloyl-[acyl-carrier protein] methyl ester + H2O -> pimeloyl-[acyl-carrier protein] + methanol [Cao 2017]; suberyl-[acyl-carrier protein] methyl ester + H2O -> suberyl-[acyl-carrier protein] + methanol [Cao 2017]
Function in Pseudomonas aeruginosa PAO1: metabolism (involved in biotin biosynthesis, in Pseudomonas aeruginosa the bioH gene is within a biotin synthesis operon and its transcription is coregulated with the other biotin operon genes. Operon-encoded bioH in Pseudomonas aeruginosa is transcribed at higher levels than the freestanding bioH in Escherichia coli) [Cao 2017]
pH optimum in Pseudomonas aeruginosa PAO1: 7 (assay at) [Cao 2017]
Temperature optimum in Pseudomonas aeruginosa PAO1: 37 °C (assay at) [Cao 2017]
Cloning in Pseudomonas aeruginosa PAO1: expression in Escherichia coli [Cao 2017]
Purification in Pseudomonas aeruginosa PAO1: N-terminal hexahistidine-tagged enzyme [Cao 2017]
Names used in Pseudomonas aeruginosa PAO1: BioH [Cao 2017]

Protein in Neisseria meningitidis: studied in [Tomczyk 2002]
Function in Neisseria meningitidis: metabolism (the bioH gene product is required for the synthesis of pimeloyl-CoA) [Tomczyk 2002]
Molecular weight in Neisseria meningitidis: 27040 Da (calculated from amino acid sequence) [Tomczyk 2002]; 28000 Da (SDS-PAGE) [Tomczyk 2002]
Cloning in Neisseria meningitidis: expressed in Escherichia coli Hms174(DE3) cells [Tomczyk 2002]
Purification in Neisseria meningitidis: Q-Sepharose column chromatography and gel filtration [Tomczyk 2002]
Names used in Neisseria meningitidis: BioH [Tomczyk 2002]

Protein in Serratia marcescens: studied in [Akatsuka 2003]
Substrates and products in Serratia marcescens: the bioH gene product from Serratia marcescens shows esterase activity, which may imply the hydrolysis of a precursor leading to pimeloyl-CoA ester [Akatsuka 2003]
Function in Serratia marcescens: metabolism (BioH is involved in the early step of biotin synthesis) [Akatsuka 2003]
Localisation in Serratia marcescens: cytosol [Akatsuka 2003]
Molecular weight in Serratia marcescens: 28000 Da (SDS-PAGE) [Akatsuka 2003]
Cloning in Serratia marcescens: expressed in Escherichia coli K-12 DH5 cells [Akatsuka 2003]
Names used in Serratia marcescens: BioH [Akatsuka 2003]

Protein in Shigella flexneri: bioH (Q83PW0) [Xue 2016]
Natural substrates and products in Shigella flexneri: pimeloyl-[acyl-carrier protein] methyl ester + H2O -> pimeloyl-[acyl-carrier protein] + methanol (the enzyme of biotin synthesis plays an important role in fatty acid synthesis which assemble the pimelate moiety) [Xue 2016]
Substrates and products in Shigella flexneri: azelayl-[acyl-carrier protein] methyl ester + H2O -> azelayl-[acyl-carrier protein] + methanol (very low rate of hydrolysis. Tthe slower hydrolysis of azelayl substrate is suggested to be associated with the loose of contacts between BioH and ACP, and with the lost electrostatic interactions of two ionic/hydrogen bonding networks at the interface of the two proteins) [Xue 2016]; pimeloyl-[acyl-carrier protein] methyl ester + H2O -> pimeloyl-[acyl-carrier protein] + methanol [Xue 2016]
Function in Shigella flexneri: metabolism (the enzyme of biotin synthesis plays an important role in fatty acid synthesis which assemble the pimelate moiety) [Xue 2016]
Names used in Shigella flexneri: BioH protein [Xue 2016]

Protein in Haemophilus influenzae: HI_1552 (P44251) [Shi 2016]
Crystal structure in Haemophilus influenzae: sitting drop vapor diffusion method at 16 °C. The crystal structure is determined at at 1.26 A. The BioG structure is similar to the BioH structure (from Escherichia coli) and is composed of an alpha-helical lid domain and a core domain that contains a central seven-stranded beta-pleated sheet. However, four of the six alpha-helices that flank both sides of the BioH core beta-sheet are replaced with long loops in BioG, thus forming an unusual alpha/beta-hydrolase fold [Shi 2016]
Names used in Haemophilus influenzae: BioG [Shi 2016]; pimeloyl-ACP methyl esterase [Shi 2016]

Protein in Shigella flexneri serotype 5b, 8401: bioH (Q83PW0) [Xue 2016]
Natural substrates and products in Shigella flexneri serotype 5b, 8401: pimeloyl-[acyl-carrier protein] methyl ester + H2O -> pimeloyl-[acyl-carrier protein] + methanol (the enzyme of biotin synthesis plays an important role in fatty acid synthesis which assemble the pimelate moiety) [Xue 2016]
Substrates and products in Shigella flexneri serotype 5b, 8401: azelayl-[acyl-carrier protein] methyl ester + H2O -> azelayl-[acyl-carrier protein] + methanol (very low rate of hydrolysis. Tthe slower hydrolysis of azelayl substrate is suggested to be associated with the loose of contacts between BioH and ACP, and with the lost electrostatic interactions of two ionic/hydrogen bonding networks at the interface of the two proteins) [Xue 2016]; pimeloyl-[acyl-carrier protein] methyl ester + H2O -> pimeloyl-[acyl-carrier protein] + methanol [Xue 2016]

Protein in Serratia marcescens 8000: studied in [Akatsuka 2003]
Substrates and products in Serratia marcescens 8000: the bioH gene product from Serratia marcescens shows esterase activity, which may imply the hydrolysis of a precursor leading to pimeloyl-CoA ester [Akatsuka 2003]

Protein in Escherichia coli K-12 substr. MG1655: studied in [Gu 2015a, Gu 2015b]
Substrates and products in Escherichia coli K-12 substr. MG1655: methyl o-chloromandelate + H2o -> ? (the pi-pi stacking interaction between the residue W20 and the substrate is crucial in the determination of enzymatic catalytic performance) [Gu 2015b]

Protein in Escherichia coli DH5-alpha: bioH (P13001) [Sanishvili 2003]

Protein in Escherichia coli JM101 / Neisseria meningitidis H44/76: studied in [Tomczyk 2002]

Protein in Haemophilus influenzae ATCC 51907: HI_1552 (P44251) [Shi 2016]

References:
[Sanishvili 2003] Sanishvili, R.; Yakunin, A.F.; Laskowski, R.A.; Skarina, T.; Evdokimova, E.; Doherty-Kirby, A.; Lajoie, G.A.; Thornton, J.M.; Arrowsmith, C.H.; Savchenko, A.; Joachimiak, A.; Edwards, A.M. Integrating structure, bioinformatics, and enzymology to discover function. BioH, a new carboxylesterase from Escherichia coli (2003), J. Biol. Chem., 278, 26039-26045.
[Lin 2010] Lin, S.; Hanson, R.E.; Cronan, J.E. Biotin synthesis begins by hijacking the fatty acid synthetic pathway (2010), Nat. Chem. Biol., 6, 682-688.
[Tomczyk 2002] Tomczyk, N.H.; Nettleship, J.E.; Baxter, R.L.; Crichton, H.J.; Webster, S.P.; Campopiano, D.J. Purification and characterisation of the BIOH protein from the biotin biosynthetic pathway (2002), FEBS Lett., 513, 299-304.
[Akatsuka 2003] Akatsuka, H.; Kawai, E.; Sakurai, N.; Omori, K. The Serratia marcescens bioH gene encodes an esterase (2003), Gene, 302, 185-192.
[Gu 2015a] Gu, J.; Ye, L.; Guo, F.; Lv, X.; Lu, W.; Yu, H. Rational design of esterase BioH with enhanced enantioselectivity towards methyl (S)-o-chloromandelate (2015), Appl. Microbiol. Biotechnol., 99, 1709-1718 .
[Gu 2015b] Gu, J.; Tong, H.; Ye, L.; Yu, H. The role of aromatic residue W20 in the activity and enantioselectivity control of esterase BioH toward aryl substrate (2015), Biochem. Eng. J., 101, 134-141 .
[Shi 2016] Shi, J.; Cao, X.; Chen, Y.; Cronan, J.; Guo, Z. An atypical alpha/beta-hydrolase fold revealed in the crystal structure of pimeloyl-acyl carrier protein methyl esterase BioG from Haemophilus influenzae (2016), Biochemistry, 55, 6705-6717 .
[Xue 2016] Xue, Q.; Cui, Y.; Zheng, Q.; Zhang, H. Molecular dynamics investigations of BioH protein substrate specificity for biotin synthesis (2016), J. Biomol. Struct. Dyn., 34, 1052-1060 .
[Cao 2017] Cao, X.; Zhu, L.; Hu, Z.; Cronan, J. Expression and activity of the BioH esterase of biotin synthesis is independent of genome context (2017), Sci. Rep., 7, 2141 .